Reaction: D-glucurono-3,6-lactone + H2O = alpha-D-glucuronic acid
Mass and charge balanced.
Compounds:
- D-glucurono-3,6-lactone (MNXM1105901; chebi:18268), C6H8O6, charge 0, SMILES O=C[C@H](O)[C@H]1OC(=O)[C@@H](O)[C@H]1O
- H2O (WATER; mnx:WATER), H2O, charge 0, SMILES [H]O[H]
- alpha-D-glucuronic acid (MNXM15881; chebi:42717), C6H10O7, charge 0, SMILES O=C(O)[C@H]1O[C@H](O)[C@H](O)[C@@H](O)[C@@H]1O

The same reaction in each source database:
- SABIO-RK: H2O + D-Glucurono-3,6-lactone = D-Glucuronate

Names: uronolactonase
EC numbers: 3.1.1.19 (uronolactonase)
Source identifiers: SABIO-RK 1656
MetaNetX MNXR132637
